Leigh Disease
Organism: Homo sapiens
Source: DisGeNet, disease

Members (26):
- BCS1L, COX10, COX15, ECHS1, FOXRED1, MT-ATP6, MT-ND3, MT-ND5, NARS2, NDUFA10, NDUFA12, NDUFA2, NDUFA9, NDUFAF2, NDUFAF5, NDUFAF6, NDUFS3, NDUFS4, NDUFS7, NDUFS8, NDUFV1, POLG, SCO2, SDHA, SURF1, TACO1